Histidine metabolism in Corynebacterium tuberculostearicum
Subsystem of Corynebacterium tuberculostearicum strain DSM 44922 (BioModels MODEL2407310001), a genome-scale metabolic model of Corynebacterium tuberculostearicum. It holds 13 reactions and 14 genes.
The model assigns no subsystems; reactions are grouped by the KEGG pathway of their KEGG reaction, so a group may be only a fragment of its pathway.

1. ATP phosphoribosyltransferase, EC 2.4.2.17
   ATP + 5-Phospho-alpha-D-ribose 1-diphosphate -> Diphosphate + 1-(5-Phosphoribosyl)-ATP  (cytosol)
   Genes: WP_179386512.1

2. Phosphoribosyl-ATP pyrophosphatase, EC 3.6.1.31
   H2O + 1-(5-Phosphoribosyl)-ATP -> H+ + Diphosphate + 1-(5-Phosphoribosyl)-AMP  (cytosol)
   Genes: WP_179386513.1

3. Phosphoribosyl-AMP cyclohydrolase, EC 3.5.4.19
   H2O + 1-(5-Phosphoribosyl)-AMP -> 1-(5-Phosphoribosyl)-5-[(5-phosphoribosylamino)methylideneamino]imidazole-4-carboxamide  (cytosol)
   Genes: WP_179386687.1

4. 1-(5-phosphoribosyl)-5-[(5-phosphoribosylamino)methylideneamino)imidazole-4-carboxamide isomerase, EC 5.3.1.16
   1-(5-Phosphoribosyl)-5-[(5-phosphoribosylamino)methylideneamino]imidazole-4-carboxamide <-> 5-[(5-phospho-1-deoxyribulos-1-ylamino)methylideneamino]-1-(5-phosphoribosyl)imidazole-4-carboxamide  (cytosol)
   Genes: hisH

5. Imidazole-glycerol-3-phosphate synthase, EC 2.4.2.-, 4.1.3.-
   L-Glutamine + 5-[(5-phospho-1-deoxyribulos-1-ylamino)methylideneamino]-1-(5-phosphoribosyl)imidazole-4-carboxamide -> 5-Amino-1-(5-Phospho-D-ribosyl)imidazole-4-carboxamide + D-erythro-1-(Imidazol-4-yl)glycerol 3-phosphate + L-Glutamate + H+  (cytosol)
   Genes: WP_179386688.1 and WP_179386691.1

6. Imidazoleglycerol-phosphate dehydratase, EC 4.2.1.19
   D-erythro-1-(Imidazol-4-yl)glycerol 3-phosphate -> H2O + 3-(Imidazol-4-yl)-2-oxopropyl phosphate  (cytosol)
   Genes: WP_179386693.1

7. Histidinol-phosphate transaminase, EC 2.6.1.9
   L-Glutamate + 3-(Imidazol-4-yl)-2-oxopropyl phosphate -> 2-Oxoglutarate + L-Histidinol phosphate  (cytosol)
   Genes: I6I74_RS05965 or WP_179386694.1

8. Histidinol-phosphatase, EC 3.1.3.15
   H2O + L-Histidinol phosphate -> L-Histidinol + Phosphate  (cytosol)
   Genes: WP_179386693.1 or WP_179387545.1

9. Histidase r, EC 4.3.1.3
   L-Histidine -> Ammonium + Urocanate  (cytosol)
   Genes: WP_179386341.1

10. Urocanase, EC 4.2.1.49
   H2O + Urocanate -> 4-Imidazolone-5-propanoate  (cytosol)
   Genes: WP_179386344.1

11. Imidazolonepropionase, EC 3.5.2.7
   4-Imidazolone-5-propanoate + H2O -> N-Formimidoyl-L-glutamate  (cytosol)
   Genes: WP_179386345.1

12. Formimidoylglutamase, EC 3.5.3.8
   N-Formimidoyl-L-glutamate + H2O -> Formamide + L-Glutamate  (cytosol)
   Genes: WP_179386339.1

13. Hydrolysis (non-enzymatic)
   4-oxoglutaramate + H2O -> 2-Oxoglutarate + Ammonium  (cytosol)
   Genes: none (spontaneous)

Genes: WP_179386512.1, WP_179386339.1, WP_179386341.1, WP_179386693.1, WP_179387545.1, I6I74_RS05965, WP_179386694.1, WP_179386688.1, WP_179386691.1, WP_179386345.1, WP_179386687.1, WP_179386513.1, hisH, WP_179386344.1